Relations of Homo sapiens N-methyl-4,6,7-trihydroxy-1,2,3,4-tetrahydroisoquinoline in Recon X, through Pathway Commons
Pathway Commons derived these pairs by rule from the database's reactions. Any PMIDs belong to those reactions, and may not test the pair.

N-methyl-4,6,7-trihydroxy-1,2,3,4-tetrahydroisoquinoline is produced from adrenaline [PMID 8891913]; formaldehyde [PMID 8891913].
N-methyl-4,6,7-trihydroxy-1,2,3,4-tetrahydroisoquinoline is used to produce adrenaline [PMID 8891913]; formaldehyde [PMID 8891913].